Organism: Saccharomyces cerevisiae S288C
Assembly: Heterodimer

Components:
- OAF1 (Oleate-activated transcription factor 1, UniProt P39720), 1 copy
- PIP2 (Peroxisome proliferation transcriptional regulator, UniProt P52960), 1 copy

Evidence: physical interaction evidence used in manual assertion (ECO:0000353); intact:EBI-970017
References: PMID 10359602, PMID 12748191

Complex: PIP2-OAF1 transcription factor complex
Complex Portal accession: CPX-1038
Also called: OAF complex; Pip2p-Oaf1p complex

Acts as a transcriptional activator to induce the transcription of genes encoding proteins involved in fatty acid beta-oxidation, a response called oleic acid induction, when cells grow on fatty acids as the sole carbon source. Recognizes and binds to the oleate response element (ORE or peroxisome box), two inverted CGG triplets spaced by 14 to 18 intervening nucleotides recently refined to CGGN3TNA/(R)N8-12CCG, in the promoter region of a number of peroxisomal genes. Activity is inhibited by OAF1 under non-inducing conditions and repressed by glucose.

Gene Ontology: transcription regulator complex (GO:0005667); sequence-specific DNA binding (GO:0043565); regulation of transcription, DNA-templated (GO:0006355); fatty acid metabolic process (GO:0006631); peroxisome organization (GO:0007031); nucleus (GO:0005634)